EC 2.1.1.292: carminomycin 4-O-methyltransferase

Reaction catalysed:
- carminomycin + S-adenosyl-L-methionine = daunorubicin + S-adenosyl-L-homocysteine + H(+)
Comments:
- The enzymes from the Gram-positive bacteria Streptomyces sp. C5 and Streptomyces peucetius are involved in the biosynthesis of the anthracycline daunorubicin.
- In vitro the enzyme from Streptomyces sp. C5 also catalyzes the 4-O-methylation of 13-dihydrocarminomycin, rhodomycin D and 10-carboxy-13-deoxycarminomycin.
Class: Transferases (EC 2.-.-.-) > Transferring one-carbon groups (EC 2.1.-.-) > Methyltransferases (EC 2.1.1.-)
Rhea reactions: carminomycin + S-adenosyl-L-methionine = daunorubicin + S-adenosyl-L-homocysteine + H(+) (RHEA:38311)
Pathways recorded on its proteins:
- Antibiotic biosynthesis; daunorubicin biosynthesis (2)
- Antibiotic biosynthesis; carminomycin biosynthesis (2)

Swiss-Prot proteins (2 in 2 organisms):
- Streptomyces peucetius: dnrK (Q06528)
- Streptomyces sp. (strain C5): dauK (Q55216)
